# Phosphatidylcholine Biosynthesis PC(9M5/9D3) (SMP0030316, PW031198)

Organism: Homo sapiens
Category: Metabolite Pathway / Metabolic

## Reactions
1. PS(9M5/9D3) => Carbon dioxide + PE(9M5/9D3); enzyme: Phosphatidylserine decarboxylase proenzyme (PISD)
2. S-Adenosylmethionine + PE(9M5/9D3) => S-Adenosylhomocysteine + PE-NMe(9M5/9D3); enzyme: Phosphatidylethanolamine N-methyltransferase (PEMT)
3. PE-NMe(9M5/9D3) + S-Adenosylmethionine => S-Adenosylhomocysteine + PE-NMe2(9M5/9D3); enzyme: Phosphatidylethanolamine N-methyltransferase (PEMT); EC 2.1.1.71
4. PE-NMe2(9M5/9D3) + S-Adenosylmethionine => S-Adenosylhomocysteine + PC(9M5/9D3); enzyme: Phosphatidylethanolamine N-methyltransferase (PEMT); EC 2.1.1.71
5. Ethanolamine + Adenosine triphosphate => Adenosine diphosphate + Hydrogen Ion + O-Phosphoethanolamine; enzyme: Choline kinase alpha (CHKA); EC 2.7.1.82
6. Cytidine triphosphate + O-Phosphoethanolamine => CDP-Ethanolamine + Pyrophosphate; enzyme: Ethanolamine-phosphate cytidylyltransferase (PCYT2); EC 2.7.7.14
7. DG(9M5/9D3/0:0) + CDP-Ethanolamine => Cytidine monophosphate + PE(9M5/9D3); enzyme: Choline/ethanolaminephosphotransferase 1 (CEPT1)
8. Choline + Adenosine triphosphate => Adenosine diphosphate + Phosphorylcholine; enzyme: Choline kinase alpha (CHKA)
9. Cytidine triphosphate + Phosphorylcholine => CDP-Choline + Pyrophosphate; enzyme: Choline-phosphate cytidylyltransferase A (PCYT1A); EC 2.7.7.15
10. DG(9M5/9D3/0:0) + CDP-Choline => Cytidine monophosphate + PC(9M5/9D3) + Hydrogen Ion; enzyme: Choline/ethanolaminephosphotransferase 1 (CEPT1)

## Proteins
Phosphatidylethanolamine N-methyltransferase (PEMT, Q9UBM1); Phosphatidylserine decarboxylase proenzyme (PISD, Q9UG56); Ethanolamine-phosphate cytidylyltransferase (PCYT2, Q99447); Choline/ethanolaminephosphotransferase 1 (CEPT1, Q9Y6K0); Choline kinase alpha (CHKA, P35790); Choline-phosphate cytidylyltransferase A (PCYT1A, P49585)

## Metabolites
Adenosine diphosphate; Adenosine triphosphate; CDP-Choline; CDP-Ethanolamine; Carbon dioxide; Choline; Cytidine monophosphate; Cytidine triphosphate; DG(9M5/9D3/0:0); Ethanolamine; Hydrogen Ion; O-Phosphoethanolamine; PC(9M5/9D3); PE(9M5/9D3); PE-NMe(9M5/9D3); PE-NMe2(9M5/9D3); PS(9M5/9D3); Phosphorylcholine; Pyrophosphate; S-Adenosylhomocysteine; S-Adenosylmethionine

## Description
Phosphatidylcholines (PC) are a class of phospholipids that incorporate a phosphocholine headgroup into a diacylglycerol backbone. They are the most abundant phospholipid in eukaryotic cell membranes and has both structural and signalling roles. In eukaryotes, there exist two phosphatidylcholine biosynthesis pathways: the Kennedy pathway and the methylation pathway. The Kennedy pathway begins with the direct phosphorylation of free choline into phosphocholine followed by conversion into CDP-choline and subsequently phosphatidylcholine. It is the major synthesis route in animals. The methylation pathway involves the 3 successive methylations of phosphatidylethanolamine to form phosphatidylcholine. The first reaction of the Kennedy pathway involves the cytosol-localized enzyme choline/ethanolamine kinase catalyzing the conversion of choline into phosphocholine. Second, choline-phosphate cytidylyltransferase, localized to the endoplasmic reticulum membrane, catalyzes the conversion of phosphocholine to CDP-choline. Last, choline/ethanolaminephosphotransferase catalyzes phosphatidylcholine biosynthesis from CDP-choline. It requires either magnesium or manganese ions as cofactors. A parallel Kennedy pathway forms phosphatidylethanolamine from ethanolamine - the only difference being a different enzyme, ethanolamine-phosphate cytidylyltransferase, catalyzing the second step. Phosphatidylethanolamine is also synthesized from phosphatidylserine in the mitochondrial membrane by phosphatidylserine decarboxylase. Phosphatidylethanolamine funnels into the methylation pathway in which phosphatidylethanolamine N-methyltransferase (PEMT) then catalyzes three sequential N-methylation steps to convert phosphatidylethanolamine to phosphatidylcholine. PEMT uses S-adenosyl-L-methionine as a methyl donor.

## References
PMID 19915674, PMID 22791820, PMID 10893425, PMID 24387990, PMID 24387991, PMID 7918629, PMID 9083101, PMID 14702039